Causal activity model. Organism: Danio rerio.

1. activity of trpc6a [PMID 38259319]
   is causally upstream of or within regulation of cardiac muscle tissue regeneration [PMID 38259319]
2. activity of trpc6a [PMID 38259319]
   is causally upstream of or within regulation of cardiac muscle cell proliferation [PMID 38259319]

Gene products: trpc6a

Model: Regulation of cardiac muscle tissue regeneration enabled by trpc6a Drer